A lipid-related gene of Rattus norvegicus (LIPID MAPS Proteome Database).

Similarity: Belongs to the enoyl-CoA hydratase/isomerase family. {ECO:0000256 RuleBase:RU003707}.
KEGG pathways: Leucine degradation, leucine => acetoacetate + acetyl-CoA; Metabolic pathways; Valine, leucine and isoleucine degradation
Reactome pathways: Branched-chain amino acid catabolism; Metabolism; Metabolism of amino acids and derivatives
GO function: enoyl-CoA hydratase activity (IEA); methylglutaconyl-CoA hydratase activity (IEA); mRNA 3'-UTR binding (IEA)
Domains: ClpP/crotonase-like domain; Crontonase, C-terminal; Crotonase_core_superfam; Enoyl-CoA hydratase/isomerase, conserved site

The entry described above is Auh, AU RNA binding protein/enoyl-CoA hydratase (Rattus norvegicus).